Smallbone2013 - Yeast metabolic model with modular rate law (BioModels BIOMD0000000472): Aflatoxin biosynthesis
Organism: Saccharomyces cerevisiae S288C
1 reaction.
The model assigns no subsystems; reactions are grouped by the KEGG pathway of their KEGG reaction, so a group may be only a fragment of its pathway.

reaction | equation | compartment | EC | gene rule | PMID
r_0108: acetyl-Coa carboxylase | acetyl-CoA + ATP + bicarbonate <=> ADP + malonyl-CoA + phosphate | cell | - | - | -